Stanniocalcin-2 (gene STC2, UniProt O76061, HMDBP08014, locus 5q35.1); also called STC-2, STC-related protein, STCRP, Stanniocalcin-related protein

Organism: Homo sapiens
Location: Secreted (Potential)
General function: Involved in hormone activity
Specific function: Has an anti-hypocalcemic action on calcium and phosphate homeostasis
Domains: Stanniocalcin (PF03298)

Associated metabolites
Calcium

Gene Ontology
Component: extracellular region
Function: binding; protein binding; hormone activity; receptor binding

References
PMID 15489334, PMID 15302935, PMID 9723890, PMID 9753616, PMID 10022771, PMID 10450831